EIF2 signaling pathway was regulated when THP-1-derived macrophages were treated with the novel NP-siRNA liposomes at 12.5 μg/mL for 24 hours.Notes: The proteomic response was determined by SILAC, and the pathways were analyzed using IPA
Novel targeting of PEGylated liposomes for codelivery of TGF-β1 siRNA and four antitubercular drugs to human macrophages for the treatment of mycobacterial infection: a quantitative proteomic study. Ning-Kui Niu, et al. Drug Des Devel Ther. 2015;9:4441-4470. PMC4535548, F11

EIF2 signaling pathway was regulated when THP-1-derived macrophages were treated with the novel NP-siRNA liposomes at 12.5 μg/mL for 24 hours.Notes: The proteomic response was determined by SILAC, and the pathways were analyzed using IPA. The figure shows that ERK1/2 was upregulated in the EIF2 signaling pathway. Red indicates an upregulation; green indicates a downregulation. The intensity of green and red colors indicates the degree of down- or upregulation. Solid arrow indicates direct interaction, and dashed arrow indicates indirect interaction.Abbreviations: EIF2, eukaryotic initiation factor 2; ER, endoplasmic reticulum; ERK, extracellular signal-regulated kinase; IPA, ingenuity pathway analysis; NP, nanoparticle; SILAC, stable isotope labeling with amino acids in cell culture; siRNA, small interfering RNA.

Text mining of the figure suggests these Homo sapiens genes: ELF2, EIF2A, AN
